Curated chemical-gene interactions, Comparative Toxicogenomics Database
Organism: Mus musculus

Effects on cell and tissue processes:
- [Doxorubicin affects citrate transport] which results in decreased import of the compound analog, in Pancreas (PMID 34057017)
- [Doxorubicin affects citrate transport] which results in increased import of the compound analog, in Lung (PMID 34057017)

Compound: Gallium-67 (MeSH C000615429)
